# low affinity immunoglobulin epsilon Fc receptor
KEGG ortholog K06468
Symbol: FCER2, CD23

[Pathways]
  Hematopoietic cell lineage (map04640)
  Epstein-Barr virus infection (map05169)

[Functional classification]
  KEGG Orthology (KO) > Brite Hierarchies > Protein families: signaling and cellular processes > CD molecules
  KEGG Orthology (KO) > Brite Hierarchies > Protein families: signaling and cellular processes > Lectins
  CD molecules > Proteins
  Lectins > C-Type lectins > Group 2: Type II membrane receptors (Asialoglycprotien and DC receptors) > DC-SIGN subgroup

[Genes in model organisms]
  Homo sapiens (human): FCER2
  Mus musculus (house mouse): Fcer2a
  Rattus norvegicus (rat): Fcer2

[References]
  Ikuta K et al. Human lymphocyte Fc receptor for IgE: sequence homology of its cloned cDNA with animal lectins. Proc Natl Acad Sci U S A 84:819-23 (1987) PMID:2949326
  Hibbert RG et al. The structure of human CD23 and its interactions with IgE and CD21. J Exp Med 202:751-60 (2005) doi:10.1084/jem.20050811
